mevalonate pathway
Organism: Saccharomyces cerevisiae S288C
Type: Gene Ontology causal activity model

Activities:
1. acetyl-CoA C-acetyltransferase activity, enabled by ERG10 [GO_REF:0000123]
   acetyl-CoA(4-) => acetoacetyl-CoA(4-) + coenzyme A(4-) [GO_REF:0000123]
   occurs in: cytosol [GO_REF:0000123]
   part of: isoprenoid biosynthetic process [GO_REF:0000123]
   provides input for step 2 (ERG13 hydroxymethylglutaryl-CoA synthase activity) [GO_REF:0000123]
2. hydroxymethylglutaryl-CoA synthase activity, enabled by ERG13 [GO_REF:0000123]
   water + acetoacetyl-CoA(4-) + acetyl-CoA(4-) => hydron + (3S)-3-hydroxy-3-methylglutaryl-CoA(5-) + coenzyme A(4-) [GO_REF:0000123]
   occurs in: cytosol [GO_REF:0000123]
   part of: isoprenoid biosynthetic process [GO_REF:0000123]
   provides input for step 3 (HMG1 hydroxymethylglutaryl-CoA reductase (NADPH) activity) [GO_REF:0000123]
3. hydroxymethylglutaryl-CoA reductase (NADPH) activity, enabled by HMG1 [GO_REF:0000123]
   hydron + (3S)-3-hydroxy-3-methylglutaryl-CoA(5-) + NADPH(4-) => (R)-mevalonate + coenzyme A(4-) + NADP(3-) [GO_REF:0000123]
   occurs in: cytosol [GO_REF:0000123]
   part of: isoprenoid biosynthetic process [GO_REF:0000123]
   provides input for step 4 (ERG12 mevalonate kinase activity) [GO_REF:0000123]
4. mevalonate kinase activity, enabled by ERG12 [GO_REF:0000123]
   ATP(4-) + (R)-mevalonate => hydron + ADP(3-) + (R)-5-phosphonatomevalonate(3-) [GO_REF:0000123]
   occurs in: cytosol [GO_REF:0000123]
   part of: isoprenoid biosynthetic process [GO_REF:0000123]
   provides input for step 5 (ERG8 phosphomevalonate kinase activity) [GO_REF:0000123]
5. phosphomevalonate kinase activity, enabled by ERG8 [GO_REF:0000123]
   ATP(4-) + (R)-5-phosphonatomevalonate(3-) => ADP(3-) + (R)-5-diphosphonatomevalonate(4-) [GO_REF:0000123]
   occurs in: cytosol [GO_REF:0000123]
   part of: isoprenoid biosynthetic process [GO_REF:0000123]
   provides input for step 6 (MVD1 diphosphomevalonate decarboxylase activity) [GO_REF:0000123]
6. diphosphomevalonate decarboxylase activity, enabled by MVD1 [GO_REF:0000123]
   ATP(4-) + (R)-5-diphosphonatomevalonate(4-) => isopentenyl diphosphate(3-) + carbon dioxide + hydrogenphosphate + ADP(3-) [GO_REF:0000123]
   occurs in: cytosol [GO_REF:0000123]
   part of: isoprenoid biosynthetic process [GO_REF:0000123]
   provides input for step 7 (IDI1 isopentenyl-diphosphate delta-isomerase activity) [GO_REF:0000123]
7. isopentenyl-diphosphate delta-isomerase activity, enabled by IDI1 [GO_REF:0000123]
   isopentenyl diphosphate(3-) => prenyl diphosphate(3-) [GO_REF:0000123]
   occurs in: cytosol [GO_REF:0000123]
   part of: isoprenoid biosynthetic process [GO_REF:0000123]

Gene products: ERG10, ERG12, ERG13, ERG8, HMG1, IDI1, MVD1